MNXR168965: reaction in the MetaNetX namespace

Reaction: holo-[LYS2 peptidyl-carrier protein] (MNXM1090350) + L-2-aminoadipate (MNXM1368894) + ATP (MNXM3) = L-2-aminoadipyl-[LYS2 peptidyl-carrier protein] (MNXM1090351) + diphosphate (MNXM11) + AMP (MNXM728294)
Not balanced or not checked.

The same reaction in each source database:
- Rhea 46940: L-2-aminoadipyl-[LYS2 peptidyl-carrier protein] + AMP + diphosphate = holo-[LYS2 peptidyl-carrier protein] + L-2-aminoadipate + ATP
